MNXR105918: Amino Acid-Polyamine-Organocation (APC)

Reaction: L-lysine [side 1] + L-isoleucine [side 2] = L-lysine [side 2] + L-isoleucine [side 1]
Mass and charge balanced. Transport between compartments.
EC numbers: 2.A.3.8.15

The same reaction in each source database:
- BiGG r2007 (Amino Acid-Polyamine-Organocation (APC)): L-Lysine [cytosol] + L-Isoleucine [extracellular] = L-Isoleucine [cytosol] + L-Lysine [extracellular]
- VMH r2007: L-lysine [extracellular] + L-isoleucine [cytosol] => L-lysine [cytosol] + L-isoleucine [extracellular]
